# potassium channel subfamily K member 15
KEGG ortholog K04923
Symbol: KCNK15, K2P15.1

Functional classification:
* KEGG Orthology (KO) > Brite Hierarchies > Protein families: signaling and cellular processes > Ion channels
* Ion channels > Voltage-gated cation channels > Potassium channel, two-pore domain (K2P)

Genes in model organisms:
* Homo sapiens (human): KCNK15
* Mus musculus (house mouse): Kcnk15
* Rattus norvegicus (rat): Kcnk15
* Danio rerio (zebrafish): kcnk15

Cross-references:
* GO: 0022841
* TC: 1.A.1.9.12

References:
* Kim D and Gnatenco C. TASK-5, a new member of the tandem-pore K(+) channel family. Biochem Biophys Res Commun 284:923-30 (2001) doi:10.1006/bbrc.2001.5064
